fibronectin-binding protein 1
KEGG ortholog K13734
Symbol: sfb1

Pathways:
  Bacterial invasion of epithelial cells (map05100)

References:
  Towers RJ et al. Evolution of sfbI encoding streptococcal fibronectin-binding protein I: horizontal genetic transfer and gene mosaic structure. J Clin Microbiol 41:5398-406 (2003) doi:10.1128/JCM.41.12.5398-5406.2003
